PAM (peptidylglycine alpha-amidating monooxygenase)
Signalling relations curated in SPIKE. Organism: Homo sapiens.

Interacts with: KALRN (IP) [PMID 16713569]